Pathway figure: NFKB: Roles and Regulation In Different CD4+ T cell subsets
Paper: NF-κB: Roles and Regulation In Different CD4+ T cell subsets. Hyunju Oh, et al. Immunol Rev. ;252(1):41-51. PMC3576882, Fig. 4
Automatic matches of the figure's words to Homo sapiens gene names (unchecked): CD86, CD80, CD28, PDK1, BCL10, MALT1, MTOR

Caption: A TCR complex on the surface of T cells recognizes a specific antigen-MHC complex on an antigen-presenting cell (APC). At the same time, a costimulatory receptor CD28 interacts with CD80 or CD86 on the APC. Upon TCR/CD28 stimulation, PI3K activates PDK1 leading to subsequent activation of PKCθ. This results in the formation of the complex consisting of CARMA1, BCL10, and MALT1, that activates the IKK complex. Phosphorylation of IκB by the IKK complex leads to its degradation, resulting in the liberation of NF-κB dimers. NF-κB dimers translocate into the nucleus and regulate the expression of target genes. PDK1 activates the Akt/mTOR pathway as well as NF-κB. TCR stimulation also leads to activation of JNK, NFAT, and p38 MAPK in a PDK-independent manner.
